Organism: Homo sapiens

Regulation collected from pathway and interaction resources:
- HNF4A (Hepatocyte nuclear factor 4-alpha) acts on [this gene product] [SPIKE; PMID 8314750]
- PPARG (Peroxisome proliferator-activated receptor gamma) inhibits [this gene product] [SIGNOR; PMID 28974683]
- Signalling regulators without a cited paper, each activates [this gene product]: FOXA2, PPARA, RXRA, RXRB, RXRG [Wang]
- ESRRA (Steroid hormone receptor ERR1) induces transcription of [this gene product] [ExTRI, NTNU.Curated; PMID 12181319, 16061943, 9271417]
- AR (Androgen receptor) regulates transcription of [this gene product] [HTRIdb; PMID 20610535]
- MYC (Myc proto-oncogene protein) induces transcription of [this gene product] [DoRothEA-A, HTRI, HTRIdb, RegNetwork, TRED, DoRothEA confidence A; PMID 12695333]
- NR2F2 (COUP transcription factor 2) regulates transcription of [this gene product] [PAZAR; PMID 9580705]
- PPARA (Peroxisome proliferator-activated receptor alpha) induces transcription of [this gene product] [ARACNe-GTEx, ExTRI, KEGG, NTNU.Curated, DoRothEA confidence D; PMID 16492688]
- hsa-miR-16-2-3p targets the mRNA of [this gene product] [miRTarBase; PMID 38336726]
- Binding partners, no direction known: [this gene product] [HINT, HPRD; PMID 15159392, 15975918, 3597357, 37839702, 8823176]

Intercellular roles and location: intracellular

Target: ACADM
Identifier: P11310
Protein name: Medium-chain specific acyl-CoA dehydrogenase, mitochondrial